Anti-Mullerian Hormone
Rattus norvegicus, Comparative Toxicogenomics Database, MeSH D054304

Effects on cell and tissue processes:
- [Diethylhexyl Phthalate affects glycoprotein metabolic process] which results in increased abundance of Anti-Mullerian Hormone, in Serum (PMID 33309551)
